Organism: Homo sapiens
Category: Metabolite Pathway / Metabolic

Description
Potassium aspartate is a drug that is not metabolized by the human body as determined by current research and biotransformer analysis. Potassium aspartate passes through the liver and is then excreted from the body mainly through the kidney.

Proteins
Solute carrier organic anion transporter family member 1B1 (SLCO1B1, Q9Y6L6)

Compounds and other labels in the diagram
Aspartate; Liver; Potassium

References
PMID 29126136, PMID 10358072, PMID 10601278, PMID 10644574

Pathway: Potassium aspartate Drug Metabolism (SMP0130629, PW132297)